Automatic matches of the figure's words to Homo sapiens gene names (unchecked): IFNAR2, IFNAR1, JAK1, TYK2, TRADD, MYD88, TRAF2, TRAF6, IRF9, STAT1, STAT2, CGAS, RELA, IRF3

Caption: Immune evasion strategies employed by various ASFV proteins. ASFV employs multiple proteins to disrupt type I IFN signaling at various stages. These include competitive binding to IFNAR1/IFNAR2 receptors (e.g., B125R, B318L, and P22), inhibition of JAK1 and TYK2 activation associated with the receptors, and blockade of STAT1/STAT2 phosphorylation and nuclear translocation (e.g., MGF360-9L, B475L, and F778L). Furthermore, ASFV proteins suppress IFN-stimulated response element (ISRE)-driven transcription (e.g., D129L), resulting in a broad downregulation of ISG expression. ASFV also targets pattern-recognition receptor (PRR)-dependent pathways, including TLR and tumor necrosis factor receptor (TNFR) signaling. Viral proteins such as A137R, I177L, F317L, MGF300-2R, and MGF300-4L interfere with adaptor proteins and kinase complexes (e.g., MyD88, TRAF6, TAK1, and IKK), leading to impaired IκB degradation, reduced nuclear translocation of NF-κB subunits (p50/RelA), and decreased expression of inflammatory and immunomodulatory genes. The cGAS-STING pathway is negatively regulated by several ASFV proteins (e.g., C129L, B175L, DP96L, EP364R, B318L, MGF360-11L, L83L, P17, MGF505-2R, PE301R). These act at multiple checkpoints to antagonize cytoplasmic DNA-induced signaling: inhibiting cGAS binding to viral DNA (QP383R), promoting cGAS degradation (MGF505-4R), reducing STING trafficking from the endoplasmic reticulum (ER) to the Golgi (PB318L), and blocking TBK1 (M1249L, A151R) and IRF3 (MGF360-4L) phosphorylation and nuclear translocation, ultimately suppressing type I IFN gene transcription. Additionally, ASFV encodes proteins (e.g., MGF360-16R and A179L) that modulate mitochondrial integrity and apoptotic signaling. These factors delay or prevent apoptosis early in infection to sustain viral replication, while selectively promoting cell death at later stages. Red-labeled viral gene products indicate ASFV proteins that interact with, inhibit, or promote specific host signaling components involved in innate immune response. (Created with the BioRender online software (www.biorender.com))
Paper: Host-pathogen interactions in African swine fever: From viral entry to systemic disease progression. Danyang Zhang, et al. Cell Insight. 2026 Feb;5(1). PMC12830214, F1
Pathway figure: Immune evasion strategies employed by various ASFV proteins
